Gibberellin A4 (cpd08662) in ModelSEED biochemistry

formula C19H23O5, charge -1, mass 331.0; SMILES C=C1C[C@]23C[C@H]1CC[C@H]2[C@@]12CC[C@H](O)[C@](C)(C(=O)O1)[C@H]2[C@@H]3C(=O)[O-]; InChIKey RSQSQJNRHICNNH-UKJRIFTCSA-M

Synonyms: GA4

KEGG C11864; MetaCyc CPD1F-137

Formed in:
- Gibberellin A36 => CO2 + Gibberellin A4 (rxn04200)
- O2 + 2-Oxoglutarate + Gibberellin A9 => CO2 + Succinate + Gibberellin A4 (rxn04209, EC 1.14.11.-, 1.14.11.15)
- O2 + 2-Oxoglutarate + Gibberellin A36 => 2 CO2 + Succinate + H+ + Gibberellin A4 (rxn24321, EC 1.14.11.-)
- NADPH + O2 + Gibberellin A14 => NADP + CO2 + 4 H+ + Gibberellin A4 (rxn24332, EC 1.14.-.-)
- 70 O2 + 89 2-Oxoglutarate + 70 Gibberellin A9 => 70 CO2 + 70 Succinate + 75 Gibberellin A4 (rxn31505)
- NADP + O2 + 2-Oxoglutarate + Gibberellin A36 => NADPH + 2 CO2 + Succinate + Gibberellin A4 (rxn43642)
- 4 O2 + Gibberellin A14 + 4 Reduced flavin <=> 6 H2O + CO2 + 3 H+ + Gibberellin A4 + 4 Flavin (rxn47071)
Consumed in:
- O2 + 2-Oxoglutarate + Gibberellin A4 => CO2 + Succinate + Gibberellin A34 (rxn04211, EC 1.14.11.-, 1.14.11.13)
- Gibberellin A4 <=> 2 H+ + Gibberellin A7 (rxn04468)
- Gibberellin A4 <=> Gibberellin 1 (rxn04470)
- S-Adenosyl-L-methionine + Gibberellin A4 <=> S-Adenosyl-homocysteine + GA4 (rxn21727, EC 2.1.1.-, 2.1.1.276)
- O2 + H+ + Gibberellin A4 + NADH-P-OR-NOP <=> H2O + 16alpha, 17-epoxy GA4 + NAD-P-OR-NOP (rxn21753, EC 1.14.-.-)
- O2 + Gibberellin A4 + Donor-H2 <=> 2 H2O + Gibberellin A7 + Acceptor (rxn24331, EC 1.3.3.-)
- NADPH + O2 + H+ + Gibberellin A4 => H2O + NADP + Gibberellin 1 (rxn26512, EC 1.14.11.-)
- 65 O2 + 84 2-Oxoglutarate + 65 Gibberellin A4 => 65 CO2 + 65 Succinate + 70 Gibberellin A34 (rxn31507)
- NADPH + O2 + H+ + Gibberellin A4 => H2O + NADP + 16alpha, 17-epoxy GA4 (rxn37063, EC 1.14.-.-)
- NADH + O2 + H+ + Gibberellin A4 => H2O + NAD + 16alpha, 17-epoxy GA4 (rxn37064, EC 1.14.-.-)
- S-Adenosyl-L-methionine + Gibberellin A4 <=> S-Adenosyl-homocysteine + Methyl gibberellin A4 (rxn40245, EC 2.1.1.276)
- O2 + Gibberellin A4 + Reduced flavin <=> H2O + H+ + Gibberellin 1 + Flavin (rxn42698)
- O2 + Gibberellin A4 + Reduced flavin <=> H2O + H+ + Flavin + 16alpha, 17-epoxy GA4 (rxn48094)